Caption: Metabolic network of Pseudomonas species. Each node represents a predicted reaction in the Pseudomonas metabolism. Heme biosynthesis, Entner Doudoroff pathway and cytochromes are shown in detail.
Paper: Core regulon of the global anaerobic regulator Anr targets central metabolism functions in Pseudomonas species. Paula M. Tribelli, et al. Sci Rep. 2019;9:9065. PMC6588701, Figure 3
Pathway figure: Metabolic network of Pseudomonas species
